Reaction catalysed:
- trans-aconitate + S-adenosyl-L-methionine = (E)-3-(methoxycarbonyl)pent-2-enedioate + S-adenosyl-L-homocysteine
Rhea reactions: trans-aconitate + S-adenosyl-L-methionine = (E)-3-(methoxycarbonyl)pent-2-enedioate + S-adenosyl-L-homocysteine (RHEA:14969)

Swiss-Prot proteins (90 in 90 organisms):
- Acidovorax ebreus (strain TPSY) (Diaphorobacter sp. (strain TPSY)): tam (B9MBN9)
- Acidovorax sp. (strain JS42): tam (A1W9K6)
- Afipia carboxidovorans (strain ATCC 49405 / DSM 1227 / KCTC 32145 / OM5) (Oligotropha carboxidovorans): tam (B6JIA0)
- Agrobacterium fabrum (strain C58 / ATCC 33970) (Agrobacterium tumefaciens (strain C58)): tam (Q8UH15)
- Azoarcus olearius: tam (A1K8U5)
- Brucella anthropi (strain ATCC 49188 / DSM 6882 / CCUG 24695 / JCM 21032 / LMG 3331 / NBRC 15819 / NCTC 12168 / Alc 37) (Ochrobactrum anthropi): tam (A6WZN1)
- Brucella canis (strain ATCC 23365 / NCTC 10854 / RM-666): tam (A9M6C1)
- Brucella melitensis biotype 1 (strain ATCC 23456 / CCUG 17765 / NCTC 10094 / 16M): tam (Q8YI91)
- Brucella ovis (strain ATCC 25840 / 63/290 / NCTC 10512): tam (A5VRJ7)
- Brucella suis (strain ATCC 23445 / NCTC 10510): tam (B0CHP1)
- Brucella suis biovar 1 (strain 1330): tam (Q8FZM5)
- Deinococcus radiodurans (strain ATCC 13939 / DSM 20539 / JCM 16871 / CCUG 27074 / LMG 4051 / NBRC 15346 / NCIMB 9279 / VKM B-1422 / R1): tam (Q9RX93)
- Delftia acidovorans (strain DSM 14801 / SPH-1): tam (A9BVK1)
- Enterobacter sp. (strain 638): tam (A4WAG4)
- Escherichia coli (strain 55989 / EAEC): tam (B7L7L9)
- Escherichia coli (strain ATCC 8739 / DSM 1576 / NBRC 3972 / NCIMB 8545 / WDCM 00012 / Crooks): tam (B1IRU1)
- Escherichia coli (strain K12 / DH10B): tam (B1XEA7)
- Escherichia coli (strain K12 / MC4100 / BW2952): tam (C4ZWT6)
- Escherichia coli (strain K12): tam (P76145)
- Escherichia coli (strain SE11): tam (B6IAS2)
- Escherichia coli (strain SMS-3-5 / SECEC): tam (B1LF96)
- Escherichia coli (strain UTI89 / UPEC): tam (Q1RBP8)
- Escherichia coli O127:H6 (strain E2348/69 / EPEC): tam (B7URP6)
- Escherichia coli O139:H28 (strain E24377A / ETEC): tam (A7ZLX5)
- Escherichia coli O157:H7: tam (Q8XAZ2)
- Escherichia coli O157:H7 (strain EC4115 / EHEC): tam (B5Z1X6)
- Escherichia coli O17:K52:H18 (strain UMN026 / ExPEC): tam (B7N4U4)
- Escherichia coli O1:K1 / APEC: tam (A1AB99)
- Escherichia coli O45:K1 (strain S88 / ExPEC): tam (B7MMY3)
- Escherichia coli O6:H1 (strain CFT073 / ATCC 700928 / UPEC): tam (Q8FHF2)
- Escherichia coli O6:K15:H31 (strain 536 / UPEC): tam (Q0THR9)
- Escherichia coli O7:K1 (strain IAI39 / ExPEC): tam (B7NIJ1)
- Escherichia coli O8 (strain IAI1): tam (B7LZC1)
- Escherichia coli O9:H4 (strain HS): tam (A8A072)
- Escherichia fergusonii (strain ATCC 35469 / DSM 13698 / CCUG 18766 / IAM 14443 / JCM 21226 / LMG 7866 / NBRC 102419 / NCTC 12128 / CDC 0568-73): tam (B7LRD2)
- Klebsiella variicola (strain 342) (Klebsiella pneumoniae): tam (B5XQT8)
- Mesorhizobium japonicum (strain LMG 29417 / CECT 9101 / MAFF 303099) (Mesorhizobium loti (strain MAFF 303099)): tam (Q98K73)
- Methylobacterium nodulans (strain LMG 21967 / CNCM I-2342 / ORS 2060): tam (B8ISV4)
- Methylobacterium radiotolerans (strain ATCC 27329 / DSM 1819 / JCM 2831 / NBRC 15690 / NCIMB 10815 / 0-1): tam (B1LXF6)
- Methylobacterium sp. (strain 4-46): tam (B0UPF4)
- Mycobacterium avium (strain 104): tam (A0QM44)
- Mycobacterium bovis (strain ATCC BAA-935 / AF2122/97): tam (P66886)
- Mycobacterium bovis (strain BCG / Pasteur 1173P2): tam (A1KFB7)
- Mycobacterium bovis (strain BCG / Tokyo 172 / ATCC 35737 / TMC 1019): tam (C1AJX2)
- Mycobacterium marinum (strain ATCC BAA-535 / M): tam (B2HNX5)
- Mycobacterium sp. (strain JLS): tam (A3PTG0)
- Mycobacterium sp. (strain KMS): tam (A1U9V4)
- Mycobacterium sp. (strain MCS): tam (Q1BF27)
- Mycobacterium tuberculosis (strain ATCC 25177 / H37Ra): tam (A5TZ21)
- Mycobacterium tuberculosis (strain ATCC 25618 / H37Rv): tam (P9WGA3)
- Mycobacterium tuberculosis (strain CDC 1551 / Oshkosh): tam (P9WGA2)
- Mycobacterium ulcerans (strain Agy99): tam (A0PN72)
- Mycolicibacterium gilvum (strain PYR-GCK) (Mycobacterium gilvum (strain PYR-GCK)): tam (A4T0W0)
- Mycolicibacterium vanbaalenii (strain DSM 7251 / JCM 13017 / BCRC 16820 / KCTC 9966 / NRRL B-24157 / PYR-1) (Mycobacterium vanbaalenii): tam (A1T273)
- Nitrobacter hamburgensis (strain DSM 10229 / NCIMB 13809 / X14): tam (Q1QJC0)
- Nitrobacter winogradskyi (strain ATCC 25391 / DSM 10237 / CIP 104748 / NCIMB 11846 / Nb-255): tam (Q3SPQ7)
- Paracidovorax citrulli (strain AAC00-1) (Acidovorax citrulli): tam (A1TP97)
- Pseudomonas aeruginosa (strain ATCC 15692 / DSM 22644 / CIP 104116 / JCM 14847 / LMG 12228 / 1C / PRS 101 / PAO1): tam (Q9I0S1)
- Pseudomonas aeruginosa (strain UCBPP-PA14): tam (Q02N15)
- Pseudomonas paraeruginosa (strain DSM 24068 / PA7) (Pseudomonas aeruginosa (strain PA7)): tam (A6V4P3)
- Rhizobium etli (strain ATCC 51251 / DSM 11541 / JCM 21823 / NBRC 15573 / CFN 42): tam (Q2KAZ5)
- Rhizobium etli (strain CIAT 652): tam (B3PTJ5)
- Rhizobium leguminosarum bv. trifolii (strain WSM2304): tam (B5ZUL2)
- Rhizobium meliloti (strain 1021) (Ensifer meliloti) (Sinorhizobium meliloti): tam (Q92RC5)
- Rhizobium rhizogenes (strain K84 / ATCC BAA-868) (Agrobacterium radiobacter): tam (B9JBE6)
- Rhodococcus jostii (strain RHA1): tam (Q0SED2)
- Rhodopseudomonas palustris (strain ATCC BAA-98 / CGA009): tam (Q6N3T8)
- Rhodopseudomonas palustris (strain BisA53): tam (Q07PZ6)
- Rhodopseudomonas palustris (strain BisB18): tam (Q216J6)
- Rhodopseudomonas palustris (strain BisB5): tam (Q133R5)
- Rhodopseudomonas palustris (strain HaA2): tam (Q2IYT0)
- Rhodopseudomonas palustris (strain TIE-1): tam (B3QFV9)
- Shigella dysenteriae serotype 1 (strain Sd197): tam (Q32G05)
- Shigella flexneri: tam (Q83RE0)
- Shigella flexneri serotype 5b (strain 8401): tam (Q0T4L2)
- Sinorhizobium fredii (strain NBRC 101917 / NGR234): tam (C3M8G8)
- Sinorhizobium medicae (strain WSM419) (Ensifer medicae): tam (A6U707)
- Streptomyces avermitilis (strain ATCC 31267 / DSM 46492 / JCM 5070 / NBRC 14893 / NCIMB 12804 / NRRL 8165 / MA-4680): tam (Q82HD9)
- Streptomyces coelicolor (strain ATCC BAA-471 / A3(2) / M145): tam (Q9K3T2)
- Variovorax paradoxus (strain S110): tam (C5CSI6)
- Yersinia enterocolitica serotype O:8 / biotype 1B (strain NCTC 13174 / 8081): tam (A1JU33)
- Yersinia pestis: tam (Q8ZDP7)
- Yersinia pestis (strain Pestoides F): tam (A4TLZ2)
- Yersinia pestis bv. Antiqua (strain Angola): tam (A9R6H5)
- Yersinia pestis bv. Antiqua (strain Antiqua): tam (Q1C6F5)
- Yersinia pestis bv. Antiqua (strain Nepal516): tam (Q1CHU7)
- Yersinia pseudotuberculosis serotype I (strain IP32953): tam (Q669E2)
- Yersinia pseudotuberculosis serotype IB (strain PB1/+): tam (B2K7X9)
- Yersinia pseudotuberculosis serotype O:1b (strain IP 31758): tam (A7FGU8)
- Yersinia pseudotuberculosis serotype O:3 (strain YPIII): tam (B1JHA2)

This is EC 2.1.1.144, trans-aconitate 2-methyltransferase.
Class: Transferases (EC 2.-.-.-) > Transferring one-carbon groups (EC 2.1.-.-) > Methyltransferases (EC 2.1.1.-)
Comments:
- Also catalyzes the formation of the methyl monoester of cis-aconitate, isocitrate and citrate, but more slowly.
- While the enzyme from Escherichia coli forms (E)-3-(methoxycarbonyl)-pent-2-enedioate as the product, that from Saccharomyces cerevisiae forms (E)-2-(methoxycarbonylmethyl)butenedioate and is therefore classified as a separate enzyme (cf. EC 2.1.1.145).
